Type: complex
Organism: Homo sapiens

Curated causal relations that act on it:
1. ATP8B4 (Probable phospholipid-transporting ATPase IM) is a component of [this complex].
  Evidence (PMID 30509129; Homo sapiens): P4-ATPases, a subfamily of the P-type ATPase super-family, are conserved in all eukaryotes (Table 1) (33, 34). P4-ATPases form heteromeric complexes with members of the CDC50 protein family. CDC50 proteins are reminiscent of the β-subunit of oligomeric P2C-ATPases such as Na+/K+ and H+/K+ pumps, another subfamily of the P-type ATPase superfamily (Fig. 1) (18, 35–38). Most human P4-ATPases form heterodimers with CDC50 proteins, which contain 2 transmembrane (TM) segments and a glycosylated exoplasmic domain (Fig. 1) (25, 29, 37, 39–41). Mammalian CDC50A and CDC50B seem to be expressed in many tissues, whereas CDC50C is specifically expressed in spermatocytes and spermatids
2. TMEM30A (Cell cycle control protein 50A) is a component of [this complex].
  Evidence (PMID 30509129; Homo sapiens): P4-ATPases, a subfamily of the P-type ATPase super-family, are conserved in all eukaryotes (Table 1) (33, 34). P4-ATPases form heteromeric complexes with members of the CDC50 protein family. CDC50 proteins are reminiscent of the β-subunit of oligomeric P2C-ATPases such as Na+/K+ and H+/K+ pumps, another subfamily of the P-type ATPase superfamily (Fig. 1) (18, 35–38). Most human P4-ATPases form heterodimers with CDC50 proteins, which contain 2 transmembrane (TM) segments and a glycosylated exoplasmic domain (Fig. 1) (25, 29, 37, 39–41). Mammalian CDC50A and CDC50B seem to be expressed in many tissues, whereas CDC50C is specifically expressed in spermatocytes and spermatids

Regulated entity: ATP8B4-CDC50A P4-ATPase complex
Identifier: SIGNOR-C675
Members: TMEM30A, ATP8B4